Molybdopterin biosynthesis in Caenorhabditis elegans

Class: Cofactor biosynthesis

Member: Adenylyltransferase and sulfurtransferase MOCS3, gene moc-3, UniProt O44510, EC 2.7.7.80, 2.8.1.11
  [molybdopterin-synthase sulfur-carrier protein]-C-terminal Gly-Gly + ATP + H(+) = [molybdopterin-synthase sulfur-carrier protein]-C-terminal Gly-Gly-AMP + diphosphate [RHEA:43616]
  [molybdopterin-synthase sulfur-carrier protein]-C-terminal Gly-Gly-AMP + S-sulfanyl-L-cysteinyl-[cysteine desulfurase] + AH2 = [molybdopterin-synthase sulfur-carrier protein]-C-terminal-Gly-aminoethanethioate + L-cysteinyl-[cysteine desulfurase] + A + AMP + 2 H(+) [RHEA:48612]
  Cofactors: Zn(2+)
  Location: Cytoplasm, cytosol
  Evidence for the pathway: by sequence model
Member: Molybdenum cofactor biosynthesis protein moc-5, gene moc-5, UniProt Q20624, EC 4.1.99.22, 4.6.1.17
  GTP + AH2 + S-adenosyl-L-methionine = (8S)-3',8-cyclo-7,8-dihydroguanosine 5'-triphosphate + 5'-deoxyadenosine + L-methionine + A + H(+) [RHEA:49576]
  (8S)-3',8-cyclo-7,8-dihydroguanosine 5'-triphosphate = cyclic pyranopterin phosphate + diphosphate [RHEA:49580]
  Cofactors: [4Fe-4S] cluster
  Location: [Isoform a]: Mitochondrion matrix. [Isoform b]: Mitochondrion matrix
  Function: [Isoform a]: Probably forms a complex with isoform b that catalyzes the conversion of 5'-GTP to cyclic pyranopterin monophosphate (cPMP) (By similarity). Catalyzes the cyclization of GTP to (8S)-3',8-cyclo-7,8-dihydroguanosine 5'-triphosphate and mocs1b catalyzes the subsequent conversion of (8S)-3',8-cyclo-7,8-dihydroguanosine 5'-triphosphate to cPMP (By similarity).
  Function: [Isoform b]: Probably forms a complex with isoform a that catalyzes the conversion of 5'-GTP to cyclic pyranopterin monophosphate (cPMP).
Member: Molybdopterin synthase sulfur carrier subunit, gene moc-6, UniProt Q09412
  Location: Cytoplasm
  Function: Acts as a sulfur carrier required for molybdopterin biosynthesis. Component of the molybdopterin synthase complex that catalyzes the conversion of precursor Z into molybdopterin by mediating the incorporation of 2 sulfur atoms into precursor Z to generate a dithiolene group. In the complex, serves as sulfur donor by being thiocarboxylated (-COSH) at its C-terminus by MOCS3. After interaction with MOCS2B, the sulfur is then transferred to precursor Z to form molybdopterin.
  Evidence for the pathway: by sequence model
Member: Molybdenum cofactor sulfurase, gene mocs-1, UniProt Q21657, EC 2.8.1.9
  Mo-molybdopterin + L-cysteine + AH2 = thio-Mo-molybdopterin + L-alanine + A + H2O [RHEA:42636]
  Cofactors: pyridoxal 5'-phosphate
  Evidence for the pathway: by similarity
